Pathway figure: MicroRNA-target interaction networks
Paper: Dysregulation of microRNA in cholangiocarcinoma identified through a meta-analysis of microRNA profiling. Somsak Likhitrattanapisal, et al. World J Gastroenterol. 2020 Aug 7;26(29):4356-4371. PMC7422534, Figure 4
Text mining of the figure suggests these Homo sapiens genes: PPP2R5B, MIR2113, PPP2R2D, YWHAZ, NTF3, CRKL, SRF, CACNA1I, SHC1, RASSF1, TAOK2, FOS, TAOK3, IL3, ITGB1, LAMA2, F2R, YWHAB, YWHAE, GNG12, FGFR3, VEGFC, FGF2, FGF9, GRB2, CACNG2, FGF23, TP53, CACNB2, RGL2, DUSP4, CASP3

Caption: MicroRNA-target interaction networks. A: Up-regulated; B: Down-regulated. MicroRNA (miRNA)-target interaction networks of 7 up-regulated and 9 down-regulated miRNAs associating in phosphatidylinositol-3 kinases/Akt, mitogen-activated protein kinase, and Ras signaling pathways based on pathway enrichment analysis via DIANA miRPath version 3.0. Blue and red lines indicate the miRNA-target prediction or information based on TargetScan and miRTarBase databases, respectively. PI3K: Phosphatidylinositol-3 kinases; MAPK: Mitogen-activated protein kinase.
